Reactions with no subsystem in an unnamed organism (part 3 of 6)
Subsystem of model_cgr1_July2018 (BioModels MODEL2408030004), a genome-scale metabolic model of an unnamed organism. It holds 780 reactions and 533 genes.

- 2-Methyl-3-acetoacetyl-CoA + Coenzyme A <=> Acetyl-CoA + Propanoyl-CoA in the cytosol. acetyl-CoA C-acetyltransferase (EC 2.3.1.16, 2.3.1.9), encoded by AKG07_04340 or AKG07_10620.
- Acetyl-CoA + Butanoyl-CoA <=> 3-Oxohexanoyl-CoA + Coenzyme A in the cytosol. acetyl-CoA C-acyltransferase (butanoyl-CoA) (r) (EC 2.3.1.16, 2.3.1.9), encoded by AKG07_04340 or AKG07_10620.
- 3-Oxohexanoyl-CoA + H+ + Nicotinamide adenine dinucleotide - reduced <=> (S)-3-Hydroxyhexanoyl-CoA + Nicotinamide adenine dinucleotide in the cytosol. 3-hydroxyacyl-CoA dehydrogenase (3-oxohexanoyl-CoA) (EC 1.1.1.211, 1.1.1.35), encoded by AKG07_11015.
- (S)-3-Hydroxyhexanoyl-CoA <=> H2O + Trans-Hex-2-enoyl-CoA in the cytosol. 3-hydroxyacyl-CoA dehydratase (3-hydroxyhexanoyl-CoA) (EC 4.2.1.17, 4.2.1.74), encoded by AKG07_00195.
- Flavin adenine dinucleotide oxidized + Hexanoyl-CoA (n-C6:0CoA) <=> Flavin adenine dinucleotide reduced + Trans-Hex-2-enoyl-CoA in the cytosol. acyl-CoA dehydrogenase (hexanoyl-CoA) (EC 1.3.99.3), encoded by AKG07_03655 or AKG07_15155.
- Acetyl-CoA + Hexanoyl-CoA (n-C6:0CoA) <=> 3-Oxooctanoyl-CoA + Coenzyme A in the cytosol. acetyl-CoA C-acyltransferase (hexanoyl-CoA) (r) (EC 2.3.1.9), encoded by AKG07_04340 or AKG07_10620.
- 3-Oxooctanoyl-CoA + H+ + Nicotinamide adenine dinucleotide - reduced <=> (S)-3-Hydroxyoctanoyl-CoA + Nicotinamide adenine dinucleotide in the cytosol. 3-hydroxyacyl-CoA dehydrogenase (3-oxooctanoyl-CoA) (EC 1.1.1.211, 1.1.1.35), encoded by AKG07_11015.
- (S)-3-Hydroxyoctanoyl-CoA <=> H2O + Trans-Oct-2-enoyl-CoA in the cytosol. 3-hydroxyacyl-CoA dehydratase (3-hydroxyoctanoyl-CoA) (EC 4.2.1.17, 4.2.1.74), encoded by AKG07_00195.
- Flavin adenine dinucleotide oxidized + Octanoyl-CoA (n-C8:0CoA) <=> Flavin adenine dinucleotide reduced + Trans-Oct-2-enoyl-CoA in the cytosol. acyl-CoA dehydrogenase (octanoyl-CoA) (EC 1.3.3.6, 1.3.8.7, 1.3.8.8), encoded by AKG07_15155.
- Acetyl-CoA + Octanoyl-CoA (n-C8:0CoA) <=> 3-Oxodecanoyl-CoA + Coenzyme A in the cytosol. acetyl-CoA C-acyltransferase (octanoyl-CoA) (r) (EC 2.3.1.16, 2.3.1.9), encoded by AKG07_04340 or AKG07_10620.
- 3-Oxodecanoyl-CoA + H+ + Nicotinamide adenine dinucleotide - reduced <=> (S)-3-Hydroxydecanoyl-CoA + Nicotinamide adenine dinucleotide in the cytosol. 3-hydroxyacyl-CoA dehydrogenase (3-oxodecanoyl-CoA) (EC 1.1.1.211, 1.1.1.35), encoded by AKG07_11015.
- (S)-3-Hydroxydecanoyl-CoA <=> Trans-Dec-2-enoyl-CoA + H2O in the cytosol. 3-hydroxyacyl-CoA dehydratase (3-hydroxydecanoyl-CoA) (EC 4.2.1.17, 4.2.1.74), encoded by AKG07_00195.
- Decanoyl-CoA (n-C10:0CoA) + Flavin adenine dinucleotide oxidized <=> Trans-Dec-2-enoyl-CoA + Flavin adenine dinucleotide reduced in the cytosol. acyl-CoA dehydrogenase (decanoyl-CoA) (EC 1.3.99.3), encoded by AKG07_15155.
- Acetyl-CoA + Decanoyl-CoA (n-C10:0CoA) <=> 3-Oxododecanoyl-CoA + Coenzyme A in the cytosol. acetyl-CoA C-acyltransferase (decanoyl-CoA) (r) (EC 2.3.1.9), encoded by AKG07_04340 or AKG07_10620.
- 3-Oxododecanoyl-CoA + H+ + Nicotinamide adenine dinucleotide - reduced <=> (S)-3-Hydroxydodecanoyl-CoA + Nicotinamide adenine dinucleotide in the cytosol. 3-hydroxyacyl-CoA dehydrogenase (3-oxododecanoyl-CoA) (EC 1.1.1.211, 1.1.1.35), encoded by AKG07_11015.
- (S)-3-Hydroxydodecanoyl-CoA <=> Trans-Dodec-2-enoyl-CoA + H2O in the cytosol. 3-hydroxyacyl-CoA dehydratase (3-hydroxydodecanoyl-CoA) (EC 4.2.1.17, 4.2.1.74), encoded by AKG07_00195.
- Dodecanoyl-CoA (n-C12:0CoA) + Flavin adenine dinucleotide oxidized <=> Trans-Dodec-2-enoyl-CoA + Flavin adenine dinucleotide reduced in the cytosol. acyl-CoA dehydrogenase (dodecanoyl-CoA) (EC 1.3.3.6, 1.3.8.7, 1.3.8.8), encoded by AKG07_15155.
- Acetyl-CoA + Dodecanoyl-CoA (n-C12:0CoA) <=> 3-Oxotetradecanoyl-CoA + Coenzyme A in the cytosol. acetyl-CoA C-acyltransferase (dodecanoyl-CoA) (r) (EC 2.3.1.16, 2.3.1.9), encoded by AKG07_04340 or AKG07_10620.
- 3-Oxotetradecanoyl-CoA + H+ + Nicotinamide adenine dinucleotide - reduced <=> (S)-3-Hydroxytetradecanoyl-CoA + Nicotinamide adenine dinucleotide in the cytosol. 3-hydroxyacyl-CoA dehydrogenase (3-oxotetradecanoyl-CoA) (EC 1.1.1.211, 1.1.1.35), encoded by AKG07_11015.
- (S)-3-Hydroxytetradecanoyl-CoA <=> H2O + Trans-Tetradec-2-enoyl-CoA in the cytosol. 3-hydroxyacyl-CoA dehydratase (3-hydroxytetradecanoyl-CoA) (EC 4.2.1.17, 4.2.1.74), encoded by AKG07_00195.
- Flavin adenine dinucleotide oxidized + Tetradecanoyl-CoA (n-C14:0CoA) <=> Flavin adenine dinucleotide reduced + Trans-Tetradec-2-enoyl-CoA in the cytosol. acyl-CoA dehydrogenase (tetradecanoyl-CoA) (EC 1.3.3.6, 1.3.8.7, 1.3.8.8), encoded by AKG07_15155.
- Acetyl-CoA + Tetradecanoyl-CoA (n-C14:0CoA) <=> 3-Oxohexadecanoyl-CoA + Coenzyme A in the cytosol. acetyl-CoA C-acyltransferase (tetradecanoyl-CoA) (r) (EC 2.3.1.155, 2.3.1.16, 2.3.1.9), encoded by AKG07_04340 or AKG07_10620.
- 3-Oxohexadecanoyl-CoA + H+ + Nicotinamide adenine dinucleotide - reduced <=> (S)-3-Hydroxyhexadecanoyl-CoA + Nicotinamide adenine dinucleotide in the cytosol. 3-hydroxyacyl-CoA dehydrogenase (3-oxohexadecanoyl-CoA) (EC 1.1.1.211, 1.1.1.35), encoded by AKG07_11015.
- (S)-3-Hydroxyhexadecanoyl-CoA <=> H2O + Trans-Hexadec-2-enoyl-CoA in the cytosol. 3-hydroxyacyl-CoA dehydratase (3-hydroxyhexadecanoyl-CoA) (EC 4.2.1.17, 4.2.1.74), encoded by AKG07_00195.
- Flavin adenine dinucleotide oxidized + Palmitoyl-CoA (n-C16:0CoA) <=> Flavin adenine dinucleotide reduced + Trans-Hexadec-2-enoyl-CoA in the cytosol. acyl-CoA dehydrogenase (hexadecanoyl-CoA) (EC 1.3.3.6, 1.3.8.7, 1.3.8.8), encoded by AKG07_15155.
- Acetyl-CoA + ATP + Bicarbonate => ADP + H+ + Malonyl-CoA + Phosphate in the cytosol. Acetyl-CoA carboxylase (EC 6.4.1.2), encoded by AKG07_03650.
- Acyl carrier protein + Malonyl-CoA <=> Coenzyme A + Malonyl-[acyl-carrier protein] in the cytosol. Malonyl-CoA-ACP transacylase (EC 2.3.1.-, 2.3.1.0, 2.3.1.39), encoded by (AKG07_05055 and AKG07_05065) or AKG07_05055.
- H+ + Malonyl-[acyl-carrier protein] + Octanoyl-ACP (n-C8:0ACP) => 3-Oxodecanoyl-[acyl-carrier protein] + Acyl carrier protein + CO2 in the cytosol. 3-oxoacyl-[acyl-carrier-protein] synthase (n-C10:0) (EC 2.3.1.86), encoded by AKG07_05070.
- 3-Oxodecanoyl-[acyl-carrier protein] + H+ + Nicotinamide adenine dinucleotide phosphate - reduced <=> (R)-3-Hydroxydecanoyl-[acyl-carrier protein] + Nicotinamide adenine dinucleotide phosphate in the cytosol. 3-oxoacyl-[acyl-carrier-protein] reductase (n-C10:0) (EC 1.1.1.100, 2.3.1.-, 2.3.1.85), encoded by AKG07_05140 or AKG07_12395 or AKG07_09155 or AKG07_13865.
- (R)-3-Hydroxydecanoyl-[acyl-carrier protein] => H2O + Trans-Dec-2-enoyl-[acyl-carrier protein] in the cytosol. 3-hydroxyacyl-[acyl-carrier-protein] dehydratase (n-C10:0) (EC 2.3.1.-, 2.3.1.85, 2.3.1.86), no gene assigned.
- H+ + Nicotinamide adenine dinucleotide phosphate - reduced + Trans-Dec-2-enoyl-[acyl-carrier protein] => Decanoyl-ACP (n-C10:0ACP) + Nicotinamide adenine dinucleotide phosphate in the cytosol. Enoyl-[acyl-carrier-protein] reductase (NADPH) (n-C10:0) (EC 2.3.1.86), no gene assigned.
- Decanoyl-ACP (n-C10:0ACP) + H+ + Malonyl-[acyl-carrier protein] => 3-Oxododecanoyl-[acyl-carrier protein] + Acyl carrier protein + CO2 in the cytosol. 3-oxoacyl-[acyl-carrier-protein] synthase (n-C12:0) (EC 2.3.1.86), encoded by AKG07_05070.
- 3-Oxododecanoyl-[acyl-carrier protein] + H+ + Nicotinamide adenine dinucleotide phosphate - reduced <=> (R)-3-Hydroxydodecanoyl-[acyl-carrier protein] + Nicotinamide adenine dinucleotide phosphate in the cytosol. 3-oxoacyl-[acyl-carrier-protein] reductase (n-C12:0) (EC 1.1.1.100, 2.3.1.-, 2.3.1.85), encoded by AKG07_05140 or AKG07_12395 or AKG07_09155 or AKG07_13865.
- (R)-3-Hydroxydodecanoyl-[acyl-carrier protein] => H2O + Trans-Dodec-2-enoyl-[acyl-carrier protein] in the cytosol. 3-hydroxyacyl-[acyl-carrier-protein] dehydratase (n-C12:0) (EC 2.3.1.-, 2.3.1.85, 2.3.1.86), no gene assigned.
- H+ + Nicotinamide adenine dinucleotide phosphate - reduced + Trans-Dodec-2-enoyl-[acyl-carrier protein] => Dodecanoyl-ACP (n-C12:0ACP) + Nicotinamide adenine dinucleotide phosphate in the cytosol. Enoyl-[acyl-carrier-protein] reductase (NADPH) (n-C12:0) (EC 2.3.1.86), no gene assigned.
- Dodecanoyl-ACP (n-C12:0ACP) + H+ + Malonyl-[acyl-carrier protein] => 3-Oxotetradecanoyl-[acyl-carrier protein] + Acyl carrier protein + CO2 in the cytosol. 3-oxoacyl-[acyl-carrier-protein] synthase (n-C14:0) (EC 2.3.1.86), encoded by AKG07_05070.
- 3-Oxotetradecanoyl-[acyl-carrier protein] + H+ + Nicotinamide adenine dinucleotide phosphate - reduced <=> (R)-3-Hydroxytetradecanoyl-[acyl-carrier protein] + Nicotinamide adenine dinucleotide phosphate in the cytosol. 3-oxoacyl-[acyl-carrier-protein] reductase (n-C14:0) (EC 1.1.1.100, 2.3.1.-, 2.3.1.85), encoded by AKG07_05140 or AKG07_12395 or AKG07_09155 or AKG07_13865.
- (R)-3-Hydroxytetradecanoyl-[acyl-carrier protein] => H2O + Trans-Tetradec-2-enoyl-[acyl-carrier protein] in the cytosol. 3-hydroxyacyl-[acyl-carrier-protein] dehydratase (n-C14:0) (EC 2.3.1.-, 2.3.1.85, 2.3.1.86), no gene assigned.
- H+ + Nicotinamide adenine dinucleotide phosphate - reduced + Trans-Tetradec-2-enoyl-[acyl-carrier protein] => Myristoyl-ACP (n-C14:0ACP) + Nicotinamide adenine dinucleotide phosphate in the cytosol. Enoyl-[acyl-carrier-protein] reductase (NADPH) (n-C14:0) (EC 2.3.1.86), no gene assigned.
- H+ + Malonyl-[acyl-carrier protein] + Myristoyl-ACP (n-C14:0ACP) => 3-Oxohexadecanoyl-[acyl-carrier protein] + Acyl carrier protein + CO2 in the cytosol. 3-oxoacyl-[acyl-carrier-protein] synthase (n-C16:0) (EC 2.3.1.86), encoded by AKG07_05070.
- 3-Oxohexadecanoyl-[acyl-carrier protein] + H+ + Nicotinamide adenine dinucleotide phosphate - reduced <=> R-3-hydroxypalmitoyl-[acyl-carrier protein] + Nicotinamide adenine dinucleotide phosphate in the cytosol. 3-oxoacyl-[acyl-carrier-protein] reductase (n-C16:0) (EC 1.1.1.100, 2.3.1.-, 2.3.1.85), encoded by AKG07_05140 or AKG07_12395 or AKG07_09155 or AKG07_13865.
- R-3-hydroxypalmitoyl-[acyl-carrier protein] => H2O + Trans-Hexadec-2-enoyl-[acyl-carrier protein] in the cytosol. 3-hydroxyacyl-[acyl-carrier-protein] dehydratase (n-C16:0) (EC 2.3.1.-, 2.3.1.85, 2.3.1.86), no gene assigned.
- H+ + Nicotinamide adenine dinucleotide phosphate - reduced + Trans-Hexadec-2-enoyl-[acyl-carrier protein] => Nicotinamide adenine dinucleotide phosphate + Palmitoyl-ACP (n-C16:0ACP) in the cytosol. Enoyl-[acyl-carrier-protein] reductase (NADPH) (n-C16:0) (EC 1.3.1.10), no gene assigned.
- H+ + Malonyl-[acyl-carrier protein] + Palmitoyl-ACP (n-C16:0ACP) => 3-Oxooctadecanoyl-[acyl-carrier protein] + Acyl carrier protein + CO2 in the cytosol. 3-oxoacyl-[acyl-carrier-protein] synthase (n-C18:0) (EC 2.3.1.41), encoded by AKG07_05070.
- 3-Oxooctadecanoyl-[acyl-carrier protein] + H+ + Nicotinamide adenine dinucleotide phosphate - reduced <=> (R)-3-Hydroxyoctadecanoyl-[acyl-carrier protein] + Nicotinamide adenine dinucleotide phosphate in the cytosol. 3-oxoacyl-[acyl-carrier-protein] reductase (n-C18:0) (EC 1.1.1.100), encoded by AKG07_05140 or AKG07_12395 or AKG07_09155 or AKG07_13865.
- Acyl carrier protein + H2O => Apoprotein + H+ + Pantetheine 4'-phosphate in the cytosol. acyl-carrier-protein phosphodiesterase (EC 3.1.4.14), encoded by AKG07_14435.
- Apoprotein + Coenzyme A => Acyl carrier protein + H+ + Adenosine 3',5'-bisphosphate in the cytosol. Acyl-carrier protein synthase (EC 2.7.8.7), encoded by AKG07_16920 or AKG07_16920.
- Acyl carrier protein + Butanoyl-CoA <=> Butyryl-ACP (n-C4:0ACP) + Coenzyme A in the cytosol. Butyryl-CoA-ACP transacylase, encoded by AKG07_05060 and AKG07_05065.
- Butyryl-ACP (n-C4:0ACP) + H+ + Malonyl-[acyl-carrier protein] => 3-Oxohexanoyl-[acyl-carrier protein] + Acyl carrier protein + CO2 in the cytosol. 3-oxoacyl-[acyl-carrier-protein] synthase (n-C6:0) (EC 2.3.1.86), encoded by AKG07_05070.
- 3-Oxohexanoyl-[acyl-carrier protein] + H+ + Nicotinamide adenine dinucleotide phosphate - reduced <=> (R)-3-Hydroxyhexanoyl-[acyl-carrier protein] + Nicotinamide adenine dinucleotide phosphate in the cytosol. 3-oxoacyl-[acyl-carrier-protein] reductase (n-C6:0) (EC 1.1.1.100, 2.3.1.-, 2.3.1.85), encoded by AKG07_05140 or AKG07_12395 or AKG07_09155 or AKG07_13865.
- (R)-3-Hydroxyhexanoyl-[acyl-carrier protein] => H2O + Trans-Hex-2-enoyl-[acyl-carrier protein] in the cytosol. 3-hydroxyacyl-[acyl-carrier-protein] dehydratase (n-C6:0) (EC 2.3.1.-, 2.3.1.85, 2.3.1.86), no gene assigned.
- H+ + Nicotinamide adenine dinucleotide phosphate - reduced + Trans-Hex-2-enoyl-[acyl-carrier protein] => Hexanoyl-ACP (n-C6:0ACP) + Nicotinamide adenine dinucleotide phosphate in the cytosol. Enoyl-[acyl-carrier-protein] reductase (NADPH) (n-C6:0) (EC 2.3.1.86), no gene assigned.
- H+ + Hexanoyl-ACP (n-C6:0ACP) + Malonyl-[acyl-carrier protein] => 3-Oxooctanoyl-[acyl-carrier protein] + Acyl carrier protein + CO2 in the cytosol. 3-oxoacyl-[acyl-carrier-protein] synthase (n-C8:0) (EC 2.3.1.86), encoded by AKG07_05070.
- 3-Oxooctanoyl-[acyl-carrier protein] + H+ + Nicotinamide adenine dinucleotide phosphate - reduced <=> (R)-3-Hydroxyoctanoyl-[acyl-carrier protein] + Nicotinamide adenine dinucleotide phosphate in the cytosol. 3-oxoacyl-[acyl-carrier-protein] reductase (n-C8:0) (EC 1.1.1.100, 2.3.1.-, 2.3.1.85), encoded by AKG07_05140 or AKG07_12395 or AKG07_09155 or AKG07_13865.
- (R)-3-Hydroxyoctanoyl-[acyl-carrier protein] => H2O + Trans-Oct-2-enoyl-[acyl-carrier protein] in the cytosol. 3-hydroxyacyl-[acyl-carrier-protein] dehydratase (n-C8:0) (EC 2.3.1.-, 2.3.1.85, 2.3.1.86), no gene assigned.
- H+ + Nicotinamide adenine dinucleotide phosphate - reduced + Trans-Oct-2-enoyl-[acyl-carrier protein] => Nicotinamide adenine dinucleotide phosphate + Octanoyl-ACP (n-C8:0ACP) in the cytosol. Enoyl-[acyl-carrier-protein] reductase (NADPH) (n-C8:0) (EC 2.3.1.86), no gene assigned.
- H+ + Octanoyl-ACP (n-C8:0ACP) => Acyl carrier protein + Octanoate (protein bound) in the cytosol. Lipoyl(octanoyl) transferase, encoded by AKG07_03065.
- H+ + Palmitoyl-ACP (n-C16:0ACP) + Phosphate => Acyl carrier protein + Hexadecanoyl-phosphate (n-C16:0) in the cytosol. Acyl-(acyl carrier protein):phosphate acyltransferase (C16:0), no gene assigned.
- Glycerol 3-phosphate + Hexadecanoyl-phosphate (n-C16:0) => 1-hexadecanoyl-sn-glycerol 3-phosphate + H+ + Phosphate in the cytosol. Acyl-phosphate:glycerol-3-phosphate acyltransferase (C16:0), no gene assigned.
- 1-hexadecanoyl-sn-glycerol 3-phosphate + Palmitoyl-ACP (n-C16:0ACP) => Acyl carrier protein + 1,2-dihexadecanoyl-sn-glycerol 3-phosphate in the cytosol. 1-hexadecanoyl-sn-glycerol 3-phosphate O-acyltransferase (n-C16:0) (EC 2.3.1.51), encoded by AKG07_06220 or AKG07_06220.
- H2O + 1,2-dihexadecanoyl-sn-glycerol 3-phosphate => 1,2-Diacyl-sn-glycerol (dihexadecanoyl, n-C16:0) + Phosphate in the cytosol. Phosphatidate phosphatase (n-C16:0) (EC 3.1.3.4), encoded by AKG07_12570.
- Trans-Dec-2-enoyl-[acyl-carrier protein] <=> Cis-dec-3-enoyl-[acyl-carrier protein] (n-C10:1) in the cytosol. Trans-2-decenoyl-ACP isomerase, no gene assigned.
- Cis-dec-3-enoyl-[acyl-carrier protein] (n-C10:1) + H+ + Malonyl-[acyl-carrier protein] => 3-oxo-cis-dodec-5-enoyl-[acyl-carrier protein] + Acyl carrier protein + CO2 in the cytosol. 3-oxoacyl-[acyl-carrier-protein] synthase (n-C12:1) (EC 2.3.1.41), encoded by AKG07_05070.
- 3-oxo-cis-dodec-5-enoyl-[acyl-carrier protein] + H+ + Nicotinamide adenine dinucleotide phosphate - reduced => (R)-3-hydroxy-cis-dodec-5-enoyl-[acyl-carrier protein] + Nicotinamide adenine dinucleotide phosphate in the cytosol. 3-oxoacyl-[acyl-carrier-protein] reductase (n-C12:1) (EC 1.1.1.100), encoded by AKG07_05140 or AKG07_12395 or AKG07_09155 or AKG07_13865.
- (R)-3-hydroxy-cis-dodec-5-enoyl-[acyl-carrier protein] => H2O + Trans-3-cis-5-dodecenoyl-[acyl-carrier protein] in the cytosol. 3-hydroxyacyl-[acyl-carrier-protein] dehydratase (n-C12:1) (EC 4.2.1.61), no gene assigned.
- H+ + Nicotinamide adenine dinucleotide phosphate - reduced + Trans-3-cis-5-dodecenoyl-[acyl-carrier protein] => Cis-dodec-5-enoyl-[acyl-carrier protein] (n-C12:1) + Nicotinamide adenine dinucleotide phosphate in the cytosol. Enoyl-[acyl-carrier-protein] reductase (NADPH) (n-C12:1) (EC 1.3.1.10), no gene assigned.
- Cis-dodec-5-enoyl-[acyl-carrier protein] (n-C12:1) + H+ + Malonyl-[acyl-carrier protein] => 3-oxo-cis-myristol-7-eoyl-[acyl-carrier protein] + Acyl carrier protein + CO2 in the cytosol. 3-oxoacyl-[acyl-carrier-protein] synthase (n-C14:1) (EC 2.3.1.41), encoded by AKG07_05070.
- 3-oxo-cis-myristol-7-eoyl-[acyl-carrier protein] + H+ + Nicotinamide adenine dinucleotide phosphate - reduced => (R)-3-hydroxy-cis-myristol-7-eoyl-[acyl-carrier protein] + Nicotinamide adenine dinucleotide phosphate in the cytosol. 3-oxoacyl-[acyl-carrier-protein] reductase (n-C14:1) (EC 1.1.1.100), encoded by AKG07_05140 or AKG07_12395 or AKG07_09155 or AKG07_13865.
- (R)-3-hydroxy-cis-myristol-7-eoyl-[acyl-carrier protein] => H2O + Trans-3-cis-7-myristoleoyl-[acyl-carrier protein] in the cytosol. 3-hydroxyacyl-[acyl-carrier-protein] dehydratase (n-C14:1) (EC 4.2.1.61), no gene assigned.
- H+ + Nicotinamide adenine dinucleotide phosphate - reduced + Trans-3-cis-7-myristoleoyl-[acyl-carrier protein] => Nicotinamide adenine dinucleotide phosphate + Cis-tetradec-7-enoyl-[acyl-carrier protein] (n-C14:1) in the cytosol. Enoyl-[acyl-carrier-protein] reductase (NADPH) (n-C14:1) (EC 1.3.1.10), no gene assigned.
- H+ + Malonyl-[acyl-carrier protein] + Cis-tetradec-7-enoyl-[acyl-carrier protein] (n-C14:1) => 3-oxo-cis-palm-9-eoyl-[acyl-carrier protein] + Acyl carrier protein + CO2 in the cytosol. 3-oxoacyl-[acyl-carrier-protein] synthase (n-C16:1) (EC 2.3.1.41), encoded by AKG07_05070.
- 3-oxo-cis-palm-9-eoyl-[acyl-carrier protein] + H+ + Nicotinamide adenine dinucleotide phosphate - reduced => (R)-3-hydroxy-cis-palm-9-eoyl-[acyl-carrier protein] + Nicotinamide adenine dinucleotide phosphate in the cytosol. 3-oxoacyl-[acyl-carrier-protein] reductase (n-C16:1) (EC 1.1.1.100), encoded by AKG07_05140 or AKG07_12395 or AKG07_09155 or AKG07_13865.
- (R)-3-hydroxy-cis-palm-9-eoyl-[acyl-carrier protein] => H2O + Trans-3-cis-9-palmitoleoyl-[acyl-carrier protein] in the cytosol. 3-hydroxyacyl-[acyl-carrier-protein] dehydratase (n-C16:1) (EC 4.2.1.61), no gene assigned.
- H+ + Nicotinamide adenine dinucleotide phosphate - reduced + Trans-3-cis-9-palmitoleoyl-[acyl-carrier protein] => Cis-hexadec-9-enoyl-[acyl-carrier protein] (n-C16:1) + Nicotinamide adenine dinucleotide phosphate in the cytosol. Enoyl-[acyl-carrier-protein] reductase (NADPH) (n-C16:1) (EC 1.3.1.10), no gene assigned.
- H+ + Cis-hexadec-9-enoyl-[acyl-carrier protein] (n-C16:1) + Malonyl-[acyl-carrier protein] => 3-oxo-cis-vacc-11-enoyl-[acyl-carrier protein] + Acyl carrier protein + CO2 in the cytosol. 3-oxoacyl-[acyl-carrier-protein] synthase (n-C18:1) (EC 2.3.1.179), encoded by AKG07_05070.
- 3-oxo-cis-vacc-11-enoyl-[acyl-carrier protein] + H+ + Nicotinamide adenine dinucleotide phosphate - reduced => (R)-3-hydroxy-cis-vacc-11-enoyl-[acyl-carrier protein] + Nicotinamide adenine dinucleotide phosphate in the cytosol. 3-oxoacyl-[acyl-carrier-protein] reductase (n-C18:1) (EC 1.1.1.100), encoded by AKG07_05140 or AKG07_12395 or AKG07_09155 or AKG07_13865.
- H+ + Cis-hexadec-9-enoyl-[acyl-carrier protein] (n-C16:1) + Phosphate => Acyl carrier protein + Hexadecanoyl-phosphate (n-C16:1) in the cytosol. Acyl-(acyl carrier protein):phosphate acyltransferase (C16:1), no gene assigned.
- Glycerol 3-phosphate + Hexadecanoyl-phosphate (n-C16:1) => 1-hexadec-9-enoyl-sn-glycerol 3-phosphate + H+ + Phosphate in the cytosol. Acyl-phosphate:glycerol-3-phosphate acyltransferase (C16:1), no gene assigned.
- 1-hexadec-9-enoyl-sn-glycerol 3-phosphate + Cis-hexadec-9-enoyl-[acyl-carrier protein] (n-C16:1) => Acyl carrier protein + 1,2-dihexadec-9-enoyl-sn-glycerol 3-phosphate in the cytosol. 1-hexadec-7-enoyl-sn-glycerol 3-phosphate O-acyltransferase (n-C16:1) (EC 2.3.1.51), encoded by AKG07_06220.
- Acetyl-CoA + H+ + Malonyl-[acyl-carrier protein] => Acetoacetyl-ACP + CO2 + Coenzyme A in the cytosol. beta-ketoacyl-ACP synthase (2) (EC 2.3.1.180), encoded by AKG07_05060 and AKG07_05065.
- Acetoacetyl-ACP + H+ + Nicotinamide adenine dinucleotide phosphate - reduced <=> (3R)-3-Hydroxyacyl-[acyl-carrier protein] + Nicotinamide adenine dinucleotide phosphate in the cytosol. 3-oxoacyl-[acyl-carrier-protein] reductase (n-C4:0) (EC 1.1.1.100), encoded by AKG07_05140 or AKG07_12395 or AKG07_09155 or AKG07_13865.
- (3R)-3-Hydroxyacyl-[acyl-carrier protein] => But-2-enoyl-[acyl-carrier protein] + H2O in the cytosol. 3-hydroxyacyl-[acyl-carrier-protein] dehydratase (n-C4:0) (EC 4.2.1.58), no gene assigned.
- But-2-enoyl-[acyl-carrier protein] + H+ + Nicotinamide adenine dinucleotide phosphate - reduced => Butyryl-ACP (n-C4:0ACP) + Nicotinamide adenine dinucleotide phosphate in the cytosol. Enoyl-[acyl-carrier-protein] reductase (NADPH) (n-C4:0) (EC 2.3.1.86), no gene assigned.
- Glutaryl-[acyl-carrier protein] methyl ester + H+ + Malonyl-[acyl-carrier protein] => Acyl carrier protein + CO2 + 3-Oxo-pimeloyl-[acyl-carrier protein] methyl ester in the cytosol. 3-Oxo-pimeloyl-[ACP] methyl ester synthase, encoded by AKG07_05070.
- H+ + Nicotinamide adenine dinucleotide phosphate - reduced + 3-Oxo-pimeloyl-[acyl-carrier protein] methyl ester => 3-Hydroxypimeloyl-[acyl-carrier protein] methyl ester + Nicotinamide adenine dinucleotide phosphate in the cytosol. 3-Oxo-pimeloyl-[ACP] methyl ester reductase, encoded by AKG07_05140 or AKG07_12395 or AKG07_09155 or AKG07_13865.
- Eicosanoyl-ACP (n-C20:0) + 14 H+ + 2 Malonyl-CoA + 2 (S)-Methylmalonyl-CoA + 10 Nicotinamide adenine dinucleotide phosphate - reduced => 2 CO2 + 4 Coenzyme A + 5 H2O + 10 Nicotinamide adenine dinucleotide phosphate + Phthiocerol precursor bound ACP in the cytosol. PREPTHS, encoded by AKG07_09585.
- Acetyl-CoA + H2O + Oxaloacetate => Citrate + Coenzyme A + H+ in the cytosol. Citrate synthase (EC 2.3.3.1, 2.3.3.16, 2.3.3.3), encoded by (AKG07_01105 or AKG07_10785) or (AKG07_10785 or AKG07_01105).
- Citrate <=> Isocitrate in the cytosol. Aconitase (EC 4.2.1.3), encoded by AKG07_04385.
- Cis-Aconitate + H2O <=> Isocitrate in the cytosol. aconitase (half-reaction B, Isocitrate hydro-lyase) (EC 4.2.1.3), encoded by AKG07_04385.
- Isocitrate + Nicotinamide adenine dinucleotide phosphate <=> 2-Oxoglutarate + CO2 + Nicotinamide adenine dinucleotide phosphate - reduced in the cytosol. Isocitrate dehydrogenase (NADP) (EC 1.1.1.42), encoded by AKG07_17350 or AKG07_17350.
- 2-Oxoglutarate + Ornithine => L-Glutamate 5-semialdehyde + L-Glutamate in the cytosol. ornithine transaminase (EC 2.6.1.13), encoded by CP012299_2029.
- L-Glutamate 5-semialdehyde + H2O + Nicotinamide adenine dinucleotide => L-Glutamate + 2 H+ + Nicotinamide adenine dinucleotide - reduced in the cytosol. PUTA3 (EC 1.2.1.88, 1.5.1.12), encoded by AKG07_11325 or AKG07_10540.
- 2-Oxoglutarate + H+ => CO2 + Succinic semialdehyde in the cytosol. 2 oxoglutarate decarboxylase (EC 4.1.1.71), encoded by AKG07_01715.
- Isochorismate + Succinic semialdehyde => 2-Succinyl-6-hydroxy-2,4-cyclohexadiene-1-carboxylate + Pyruvate in the cytosol. SHCHCS, encoded by AKG07_08910.
- D-Lactate + Nicotinamide adenine dinucleotide <=> H+ + Nicotinamide adenine dinucleotide - reduced + Pyruvate in the cytosol. D-lactate dehydrogenase (EC 1.1.1.28), encoded by AKG07_17140.
- ATP + Bicarbonate + Pyruvate => ADP + H+ + Oxaloacetate + Phosphate in the cytosol. Pyruvate carboxylase (EC 6.4.1.1), encoded by AKG07_06240 or (AKG07_04400 or AKG07_06240).
- Citrate <=> Acetate + Oxaloacetate in the cytosol. Citrate lyase (EC 4.1.3.6), encoded by AKG07_03665 or AKG07_03665.
- O Acetyl L homoserine + Hydrogen sulfide <=> Acetate + H+ + L-Homocysteine in the cytosol. O-acetylhomoserine (thiol)-lyase (EC 2.5.1.49), encoded by AKG07_08205.
- O Acetyl L homoserine + L-Cysteine <=> Acetate + L-Cystathionine + H+ in the cytosol. cystathionine gamma-synthase (EC 2.5.1.48), encoded by AKG07_08205.
- L-Cystathionine + H2O => L-Homocysteine + Ammonium + Pyruvate in the cytosol. Cystathionine b-lyase (EC 4.4.1.8), encoded by AKG07_05230 or AKG07_01775.
- L-Homocysteine + L-Serine => L-Cystathionine + H2O in the cytosol. Cystathionine beta synthase (EC 4.2.1.22), encoded by AKG07_08210 or AKG07_08210.
- L-Cysteine + O-Succinyl-L-homoserine <=> L-Cystathionine + H+ + Succinate in the cytosol. O-succinylhomoserine lyase (L-cysteine) (EC 2.5.1.48), encoded by AKG07_08205.
- H2O + O-Succinyl-L-homoserine <=> 2-Oxobutanoate + H+ + Ammonium + Succinate in the cytosol. O-succinylhomoserine lyase (elimination) (EC 2.5.1.48, 4.2.99.9, 4.3.1), encoded by AKG07_08205.
- Flavin adenine dinucleotide oxidized + Succinate => Flavin adenine dinucleotide reduced + Fumarate in the cytosol. Succinate dehydrogenase (EC 1.3.5.1), encoded by AKG07_07005 and AKG07_06995 and AKG07_06990 and AKG07_07000.
- L-Aspartate + Fumarate => H+ + Iminoaspartate + Succinate in the cytosol. L-aspartate oxidase (EC 1.5.99), encoded by AKG07_00970 or AKG07_00970.
- Dihydroxyacetone phosphate + Iminoaspartate => 2 H2O + Phosphate + Quinolinate in the cytosol. Quinolinate synthase (EC 2.5.1.72), encoded by AKG07_00975.
- 2 H+ + 5-Phospho-alpha-D-ribose 1-diphosphate + Quinolinate => CO2 + Nicotinate D-ribonucleotide + Diphosphate in the cytosol. Nicotinate-nucleotide diphosphorylase (carboxylating) (EC 2.4.2.19), encoded by AKG07_00965 or AKG07_00965.
- ATP + H+ + Nicotinate D-ribonucleotide <=> Deamino-NAD+ + Diphosphate in the cytosol. Nicotinate-nucleotide adenylyltransferase (EC 2.7.7.1, 2.7.7.18), encoded by AKG07_05600 or AKG07_05600.
- Deamino-NAD+ + H2O => AMP + 2 H+ + Nicotinate D-ribonucleotide in the cytosol. Deaminido NAD diphosphatase (EC 3.6.1.22, 3.6.1.9), encoded by AKG07_01240.